EC 5.4.99.13: isobutyryl-CoA mutase (BRENDA) (part 1 of 2)
Reaction: 2-methylpropanoyl-CoA = Butanoyl-CoA
Class: Isomerases > Intramolecular transferases > Transferring other groups
Synonyms: butyryl-CoA:isobutyryl-CoA mutase, ICM, IcmF, isobutyryl coenzyme A mutase, isobutyryl-CoA mutase fused

Protein in Cupriavidus metallidurans: icmF (Q1LRY0) [Kitanishi 2015, Jost 2015, Li 2017]
Natural substrates and products in Cupriavidus metallidurans: 2-methylpropanoyl-CoA <=> butanoyl-CoA (interconversion) [Kitanishi 2015, Jost 2015]; 2-methylpropanoyl-CoA <=> butanoyl-CoA [Li 2017]
Substrates and products in Cupriavidus metallidurans: 2-methylpropanoyl-CoA <=> butanoyl-CoA (interconversion, preferred substrate) [Kitanishi 2015]; isovaleryl-CoA <=> pivalyl-CoA [Kitanishi 2015, Jost 2015]; enzyme substrate specificity, active site architecture and determinants of substrate specificity, comparison of the substrate-bound structures to that of substrate-free holo-IcmF-GDP, overview. Acyl-CoA substrates are threaded through the TIM barrel substrate-binding domain [Jost 2015]
Cofactors in Cupriavidus metallidurans: 5'-deoxyadenosylcobalamin (AdoCbl, required, the active sites in the CmIcmF dimer exhibit identical affinity for AdoCbl. Addition of isovaleryl-CoA to wild-type holo-IcmF results in formation of the intermediate cob(II)alamin. AdoCbl is quantitatively converted to cob(II)alamin when isovaleryl-CoA is added to F598A or to the F598I/L or Q742A mutants inactivating the enzyme. Cob(II)alamin formation in activates the enzyme) [Kitanishi 2015]; 5'-deoxyadenosylcobalamin (AdoCbl, required, two conformations: C3'-endo and C2'-endo, conformational change of the 5'-deoxyadenosyl group from C2'-endo to C3'-endo contributes to initiation of catalysis. Adenosylcobalamin (coenzyme B12) is an organometallic enzyme cofactor for radical chemistry. Its reactivity is based on a unique covalent cobalt-carbon (Co-C) bond that is sufficiently weak to allow for reversible homolytic cleavage in enzyme active sites, generating a 5'-deoxyadenosyl radical in the presence of an appropriate substrate. The radical can then abstract a substrate hydrogen atom and initiate difficult chemical transformations) [Jost 2015]; 5'-deoxyadenosylcobalamin (AdoCbl, required, affinity for AdoCbl is unaffected by the presence of GDP) [Li 2017]; the GTPase activity of IcmF powers the ejection of the inactive cob(II)alamin cofactor and requires the presence of an acceptor protein, adenosyltransferase, for receiving it. Adenosyltransferase in turn converts cob(II)alamin to AdoCbl in the presence of ATP and a reductant. The repaired cofactor is then reloaded onto IcmF in a GTPase-gated step. Transfer of inactive cob(II)alamin from ATR to IcmF is disfavored. The mechanistic details of cofactor loading and offloading from the AdoCbl-dependent IcmF are distinct from those of the homologous methylmalonyl-CoA mutase/G-protein chaperone system. The nonhydrolyzable analogue, GMPPCP, weakens the affinity of IcmF for AdoCbl by about 60fold and allows loading of only one of two cofactor-binding sites. AdoCbl binding in the presence of GMPPCP is primarily enthalpically driven. The slight inhibition of AdoCbl transfer in the presence of GTP or GDP is likely due to the higher affinity of ATR for AdoCbl in the presence of these nucleotides, while ATP enhances the transfer. kinetics, overview [Li 2017]
Metals and ions in Cupriavidus metallidurans: Mg2+ (required) [Jost 2015]
Inhibitors (-) in Cupriavidus metallidurans: inactivation rates of OH2Cbl formation for wild-type and mutant enzymes, overview [Kitanishi 2015]
KM in Cupriavidus metallidurans: the pivalyl-CoA mutase activity of engineered PCM shows a sigmoidal dependence on the concentration of isolvaleryl-CoA [Kitanishi 2015]; 0.2 mM for isovaleryl-CoA (recombinant engineered PCM-F mutant, pH 7.5, 37°C) [Kitanishi 2015]; 0.36 mM for 2-methylpropanoyl-CoA (recombinant mutant F598I, pH 7.5, 37°C) [Kitanishi 2015]; 0.37 mM for isovaleryl-CoA (recombinant engineered PCM mutant, pH 7.5, 37°C) [Kitanishi 2015]; 0.45 mM for 2-methylpropanoyl-CoA (recombinant mutant F598A, pH 7.5, 37°C) [Kitanishi 2015]; 0.51 mM for isovaleryl-CoA (recombinant mutant F598A, pH 7.5, 37°C) [Kitanishi 2015]; 0.56 mM for isovaleryl-CoA (recombinant mutant F598L, pH 7.5, 37°C) [Kitanishi 2015]; 0.58 mM for isovaleryl-CoA (recombinant mutant F598I, pH 7.5, 37°C) [Kitanishi 2015]; 0.62 mM for isovaleryl-CoA (recombinant mutant F598V, pH 7.5, 37°C) [Kitanishi 2015]; 0.67 mM for 2-methylpropanoyl-CoA (recombinant mutant F598V, pH 7.5, 37°C) [Kitanishi 2015]; 0.79 mM for 2-methylpropanoyl-CoA (recombinant mutant Q742A, pH 7.5, 37°C) [Kitanishi 2015]; 0.89 mM for 2-methylpropanoyl-CoA (recombinant mutant F598L, pH 7.5, 37°C) [Kitanishi 2015]; 1.1 mM for 2-methylpropanoyl-CoA (recombinant wild-type enzyme, pH 7.5, 37°C) [Kitanishi 2015]; 1.4 mM for isovaleryl-CoA (recombinant wild-type enzyme, pH 7.5, 37°C) [Kitanishi 2015]; 2.4 mM for 2-methylpropanoyl-CoA (recombinant mutant Q742N, pH 7.5, 37°C) [Kitanishi 2015]
kcat in Cupriavidus metallidurans: 0.0036 s-1 for isovaleryl-CoA (recombinant mutant F598I, pH 7.5, 37°C) [Kitanishi 2015]; 0.0084 s-1 for isovaleryl-CoA (recombinant mutant F598L, pH 7.5, 37°C) [Kitanishi 2015]; 0.014 s-1 for isovaleryl-CoA (recombinant engineered PCM mutant, pH 7.5, 37°C) [Kitanishi 2015]; 0.015 s-1 for isovaleryl-CoA (recombinant mutant F598V, pH 7.5, 37°C) [Kitanishi 2015]; 0.022 s-1 for isovaleryl-CoA (recombinant mutant F598A, pH 7.5, 37°C) [Kitanishi 2015]; 0.023 s-1 for isovaleryl-CoA (recombinant engineered PCM-F mutant, pH 7.5, 37°C) [Kitanishi 2015]; 0.062 s-1 for isovaleryl-CoA (recombinant wild-type enzyme, pH 7.5, 37°C) [Kitanishi 2015]; 0.08 s-1 for 2-methylpropanoyl-CoA (recombinant mutant F598A, pH 7.5, 37°C) [Kitanishi 2015]; 0.08 s-1 for 2-methylpropanoyl-CoA (recombinant mutant Q742A, pH 7.5, 37°C) [Kitanishi 2015]; 0.14 s-1 for 2-methylpropanoyl-CoA (recombinant mutant F598I, pH 7.5, 37°C) [Kitanishi 2015]; 0.2 s-1 for 2-methylpropanoyl-CoA (recombinant mutant F598V, pH 7.5, 37°C) [Kitanishi 2015]; 1.27 s-1 for 2-methylpropanoyl-CoA (recombinant mutant F598L, pH 7.5, 37°C) [Kitanishi 2015]; 1.83 s-1 for 2-methylpropanoyl-CoA (recombinant mutant Q742N, pH 7.5, 37°C) [Kitanishi 2015]; 48.33 s-1 for 2-methylpropanoyl-CoA (recombinant wild-type enzyme, pH 7.5, 37°C) [Kitanishi 2015]
kcat/KM in Cupriavidus metallidurans: 0.0062 mM-1 s-1 for isovaleryl-CoA (recombinant mutant F598I, pH 7.5, 37°C) [Kitanishi 2015]; 0.015 mM-1 s-1 for isovaleryl-CoA (recombinant mutant F598L, pH 7.5, 37°C) [Kitanishi 2015]; 0.0242 mM-1 s-1 for isovaleryl-CoA (recombinant mutant F598V, pH 7.5, 37°C) [Kitanishi 2015]; 0.0378 mM-1 s-1 for isovaleryl-CoA (recombinant engineered PCM mutant, pH 7.5, 37°C) [Kitanishi 2015]; 0.0431 mM-1 s-1 for isovaleryl-CoA (recombinant mutant F598A, pH 7.5, 37°C) [Kitanishi 2015]; 0.0443 mM-1 s-1 for isovaleryl-CoA (recombinant wild-type enzyme, pH 7.5, 37°C) [Kitanishi 2015]; 0.101 mM-1 s-1 for 2-methylpropanoyl-CoA (recombinant mutant Q742A, pH 7.5, 37°C) [Kitanishi 2015]; 0.115 mM-1 s-1 for isovaleryl-CoA (recombinant engineered PCM-F mutant, pH 7.5, 37°C) [Kitanishi 2015]; 0.18 mM-1 s-1 for 2-methylpropanoyl-CoA (recombinant mutant F598A, pH 7.5, 37°C) [Kitanishi 2015]; 0.299 mM-1 s-1 for 2-methylpropanoyl-CoA (recombinant mutant F598V, pH 7.5, 37°C) [Kitanishi 2015]; 0.39 mM-1 s-1 for 2-methylpropanoyl-CoA (recombinant mutant F598I, pH 7.5, 37°C) [Kitanishi 2015]; 0.76 mM-1 s-1 for 2-methylpropanoyl-CoA (recombinant mutant Q742N, pH 7.5, 37°C) [Kitanishi 2015]; 1.43 mM-1 s-1 for 2-methylpropanoyl-CoA (recombinant mutant F598L, pH 7.5, 37°C) [Kitanishi 2015]; 43.94 mM-1 s-1 for 2-methylpropanoyl-CoA (recombinant wild-type enzyme, pH 7.5, 37°C) [Kitanishi 2015]
Specific activity in Cupriavidus metallidurans: 0.18 µmol/min/mg (purified recombinant enzyme, pivalyl-CoA mutase activity of engineered PCM, pH 7.5, 37°C) [Kitanishi 2015]
Function in Cupriavidus metallidurans: evolution (enzyme IcmF belongs to the family of adenosylcobalamin-dependent isomerases, whose members catalyze carbon skeleton rearrangements using radical chemistry) [Kitanishi 2015]; IcmF is a natural variant in which the small and large subunits found in ICM are fused via a middle G-protein chaperone domain, active site sequence comparisons, overview [Kitanishi 2015]; physiological function (the isobutyryl-CoA mutase variant, IcmF, catalyzes the interconversion of isobutyryl-CoA and n-butyryl-CoA and it also catalyzes the interconversion between isovaleryl-CoA and pivalyl-CoA, albeit with low efficiency and high susceptibility to inactivation) [Kitanishi 2015]; enzyme IcmF in general is a fusion between the radical B12 enzyme isobutyryl-CoA mutase and its G-protein chaperone. IcmF from Cupriavidus metallidurans, which also contains a G-protein domain in addition to the mutase domains, with AdoCbl in the ICM active site and GDP-Mg2+ in the G-protein active site (holo-IcmF-GDP) [Jost 2015]; GDP binding by the enzyme is accompanied by favorable enthalpic and entropic changes and is unaffected by 5'-deoxyadenosylcobalamin [Li 2017]; physiological function (IcmF is a 5'-deoxyadenosylcobalamin (AdoCbl)-dependent enzyme that catalyzes the carbon skeleton rearrangement of isobutyryl-CoA to butyryl-CoA. It is a bifunctional protein resulting from the fusion of a G-protein chaperone with GTPase activity and the cofactor- and substrate-binding mutase domains with isomerase activity. IcmF is prone to inactivation during catalytic turnover, thus setting up its dependence on a cofactor repair system. The GTPase activity of IcmF powers the ejection of the inactive cob(II)alamin cofactor and requires the presence of an acceptor protein, adenosyltransferase, for receiving it. Adenosyltransferase in turn converts cob(II)alamin to AdoCbl in the presence of ATP and a reductant. The repaired cofactor is then reloaded onto IcmF in a GTPase-gated step. The mechanistic details of cofactor loading and offloading from the AdoCbl-dependent IcmF are distinct from those of the homologous methylmalonyl-CoA mutase/G-protein chaperone system, overview) [Li 2017]
Variants in Cupriavidus metallidurans: F598A (site-directed mutagenesis, the mutation causes a 17fold increase in catalytic efficiency in pivalyl-CoA mutase activity and a concomitant about 240fold decrease in isobutyryl-CoA mutase activity compared to wild-type IcmF. The mutation of the single residue in IcmF tunes the substrate specificity to an about 4000fold increase in the specificity for the unnatural substrate. The F598A mutant is more susceptible to inactivation than wild-type IcmF) [Kitanishi 2015]; F598G (site-directed mutagenesis, inactive mutant) [Kitanishi 2015]; F598I (site-directed mutagenesis, the isobutyryl-CoA mutase activity of the mutant is diminished and the isovaleryl-CoA mutase activity is increased compared to wild-type) [Kitanishi 2015]; F598L (site-directed mutagenesis, the isobutyryl-CoA mutase activity of the mutant is diminished and the isovaleryl-CoA mutase activity is increased compared to wild-type) [Kitanishi 2015]; F598V (site-directed mutagenesis, the isobutyryl-CoA mutase activity of the mutant is diminished and the isovaleryl-CoA mutase activity is increased compared to wild-type) [Kitanishi 2015]; AdoCbl is quantitatively converted to cob(II)alamin when isovaleryl-CoA is added to F598A or to the F598I/L or Q742A mutants inactivating the enzyme, The F598A mutant inactivates 3fold more rapidly than wild-type IcmF [Kitanishi 2015]; engineering of enzyme IcmF to increase pivalyl-CoA mutase activityby targeting two active site residues predicted to be key to substrate selectivity based on sequence alignments and crystal structures. PCM-F is an artificially engineered variant of PCM (IcmF) in which the large and small subunits are fused via an 11-amino acid linker [Kitanishi 2015]; Q742A (site-directed mutagenesis, the mutant shows undetectable isovaleryl-CoA mutase activity and significantly diminished isobutyryl-CoA mutase activity compared to wild-type) [Kitanishi 2015]; Q742L (site-directed mutagenesis, inactive mutant) [Kitanishi 2015]; Q742N (site-directed mutagenesis, the mutant shows undetectable isovaleryl-CoA mutase activity and significantly diminished isobutyryl-CoA mutase activity compared to wild-type) [Kitanishi 2015]
Subunits in Cupriavidus metallidurans: homodimer (2 * 62300, recombinant detagged enzyme large subunit, SDS-PAGE) [Kitanishi 2015]; monomer (1 * 17700, about, recombinant detagged enzyme small subunit, sequence calculation) [Kitanishi 2015]; IcmF is a natural variant in which the small and large subunits found in ICM are fused via a middle G-protein chaperone domain, domain structure and sequence comparisons, overview [Kitanishi 2015]; dimer [Jost 2015]
Molecular weight in Cupriavidus metallidurans: size exclusion chromatography yields an estimated molecular mass of 135 kDa, consistent with the large subunit being a homodimer. The recombinant small subunit of PCM is purified as N-terminally His6-tagged protein and elutes with an apparent mass of 20 kDa in gel filtration, suggesting that it exists as a monomer based on the predicted mass of the polypeptide of 17.7 kDa. Gel filtration of a 1:1 mixture of the large and small subunits ofthe enzyme in presence of 5'-deoxyadenosylcobalamin, shows no evidence of complex formation, indicating weak interaction between the subunits under these conditions [Kitanishi 2015]; 20000 Da (recombinant detagged enzyme, small subunit monomer, gel filtration) [Kitanishi 2015]; 135000 Da (recombinant detagged enzyme, large subunit dimer, gel filtration) [Kitanishi 2015]
pH optimum in Cupriavidus metallidurans: 7.5 (assay at) [Kitanishi 2015]
Temperature optimum in Cupriavidus metallidurans: 37 °C (assay at) [Kitanishi 2015]
Crystal structure in Cupriavidus metallidurans: purified enzyme in complex with four different substrates, GDP and isovaleryl-CoA, or isobutyryl-CoA or n-butytryl-CoA or pivalyl-CoA, hanging drop vapor diffusion technique, mixing of 0.001 ml of 11.7 mg/ml IcmF protein in 100 mM NaCl, 50 mM HEPES, pH 7.5, 1 mM GDP, 3 mM MgCl2, 0.3 mM AdoCbl, with 0.001 ml of reservoir solution containing 0.7-0.75 M potassium sodium tartrate, 0.2 M ammonium acetate, 0.1 M imidazole, pH 7.0-7.7, and 3% v/v ethylene glycol, and equilibration against 0.5 ml reservoir solution, 3-6 weeks, at 25°C, X-ray diffraction structure determination and analysis at 3.4-3.5 A resolution [Jost 2015]
Cloning in Cupriavidus metallidurans: gene icmF, recombinant expression of soluble His-MBP-tagged wild-type enzyme and His6-SUMO-tagged mutant enzyme in Escherichia coli strain BL21(DE3) [Kitanishi 2015]; gene icmF, recombinant expression of N-terminally His-tagged IcmF [Jost 2015]
Purification in Cupriavidus metallidurans: recombinant His-MBP-tagged wild-type enzyme and His6-SUMO-tagged mutant enzyme from Escherichia coli strain BL21(DE3) by nickel affinity chromatography, dialysis, tag cleavage by TEV protease, dialysis, amylose affinity chromatography (only wild-type), and gel filtration [Kitanishi 2015]; recombinant N-terminally His-tagged [Jost 2015]
Application in Cupriavidus metallidurans: synthesis (IcmF is potentially useful as a reagent for bioremediation of pivalic acid found in pharmaceutical wastewaters (pivalic acid esters are used as pro-drugs) and/or for the biosynthesis of a simple beta-nonfunctional alpha-quaternary carboxylic acid. Another potential application of IcmF is in metabolic engineering of pathways to produce branched C4 and C5 building blocks that can subsequently be converted to useful derivatives, for example, the corresponding isobutyl and pivalyl alcohols) [Kitanishi 2015]
Names used in Cupriavidus metallidurans: AdoCbl-dependent PCM [Kitanishi 2015]; CmIcmF [Kitanishi 2015]; ICM [Kitanishi 2015]; IcmF [Kitanishi 2015, Jost 2015, Li 2017]; isovaleryl-CoA/pivalyl-CoA mutase [Kitanishi 2015]; PCM [Kitanishi 2015, Jost 2015]; pivalyl-CoA mutase [Kitanishi 2015]; adenosylcobalamin-dependent isobutyryl-CoA mutase [Jost 2015]

Protein in Streptomyces virginiae: studied in [Brendelberger 1988, Matthies 1992, Zerbe-Burkhardt 1998]; A3823.5 [Moore 1995]; icmB (Q9RJ84) (A3823.5) [Ratnatilleke 1999]
Reaction and mechanism in Streptomyces virginiae: 2-methylpropanoyl-CoA = butanoyl-CoA (loss of stereocontrol during the reaction) [Moore 1995]; 2-methylpropanoyl-CoA = butanoyl-CoA (either a random or ordered sequential mechanism) [Ratnatilleke 1999]
Natural substrates and products in Streptomyces virginiae: 2-methylpropanoyl-CoA -> butanoyl-CoA [Brendelberger 1988]; 2-methylpropanoyl-CoA <=> butanoyl-CoA (valine and fatty acid catabolism) [Matthies 1992, Ratnatilleke 1999]; 2-methylpropanoyl-CoA <=> butanoyl-CoA (biosynthesis of the antibiotic monesin-A) [Matthies 1992, Moore 1995, Ratnatilleke 1999, Zerbe-Burkhardt 1998]
Substrates and products in Streptomyces virginiae: 2-methylpropanoyl-CoA <=> butanoyl-CoA [Matthies 1992, Moore 1995, Ratnatilleke 1999, Zerbe-Burkhardt 1998]; isobutyrylcarba(dethia)-CoA <=> butyrylcarba(dethia)-CoA [Moore 1995]; isobutyrylcarba(dethia)-CoA <=> butyrylcarba(dethia)-CoA (stable toward hydrolysis facilitating estimation of the equilibrium constant; product: stable toward hydrolysis facilitating estimation of the equilibrium constant) [Zerbe-Burkhardt 1998]
KM in Streptomyces virginiae: 0.054 mM for 2-methylpropanoyl-CoA (pH 7.4, 30ºC) [Ratnatilleke 1999]; 0.057 mM for butanoyl-CoA (pH 7.4, 30ºC) [Ratnatilleke 1999]
kcat in Streptomyces virginiae: 38.2 s-1 for butanoyl-CoA (pH 7.4, 30ºC) [Ratnatilleke 1999]
Specific activity in Streptomyces virginiae: 3.3 µmol/min/mg (the specific activity varies with the molar ratio of IcmA to IcmB) [Ratnatilleke 1999]; 0.023 µmol/min/mg (with butanoyl-CoA as the substrate from extracts of Streptomyces cinnamonensis) [Zerbe-Burkhardt 1998]; 1 µmol/min/mg (activity reconstituted by mixing recombinant His6-IcmA produced in Escherichia coli with IcmB isolated from Streptomyces cinnamonensis) [Zerbe-Burkhardt 1998]
Variants in Streptomyces virginiae: disruption of IcmA in Streptomyces cinnamonensis [Zerbe-Burkhardt 1998]
Subunits in Streptomyces virginiae: tetramer (alpha2beta2, IcmA2IcmB2, 2 * 62500 + 2 * 14300, gel filtration, IcmB provides the cobalamin-binding domain) [Ratnatilleke 1999]; IcmA, 1 * 65000 + several proteins of lower mass, SDS-PAGE [Zerbe-Burkhardt 1998]; IcmB contains coenzyme B12 binding domain [Zerbe-Burkhardt 1998]
Molecular weight in Streptomyces virginiae: 14300 Da (alpha2beta2, IcmA2IcmB2, 2 * 62500 + 2 * 14300, gel filtration, IcmB provides the cobalamin-binding domain) [Ratnatilleke 1999]; 62500 Da (alpha2beta2, IcmA2IcmB2, 2 * 62500 + 2 * 14300, gel filtration, IcmB provides the cobalamin-binding domain) [Ratnatilleke 1999]; 153000 Da (gel filtration) [Ratnatilleke 1999]; 65000 Da (IcmA, 1 * 65000 + several proteins of lower mass, SDS-PAGE) [Zerbe-Burkhardt 1998]
pH optimum in Streptomyces virginiae: 7.4 (assay at) [Moore 1995, Zerbe-Burkhardt 1998]; 7.4 (the activity diminishes only slightly at pH 6 and 8) [Ratnatilleke 1999]
Temperature optimum in Streptomyces virginiae: 30 °C (the reaction is incubated at darkness) [Moore 1995, Ratnatilleke 1999]; 30 °C (assay at, half life of the mutase is of 60 min at 30ºC) [Moore 1995]; 30 °C [Zerbe-Burkhardt 1998]
Thermal stability in Streptomyces virginiae: stable at room temperature for several hours [Zerbe-Burkhardt 1998]
Cloning in Streptomyces virginiae: IcmB, expression in Escherichia coli, IcmB shows significant identity to several cobalamin-dependent proteins [Ratnatilleke 1999]; IcmA, expression in Escherichia coli and Streptomyces lividans, IcmA shows 70% of homology to the methylmalonyl-CoA mutase large subunit from Streptomyces cinnamonensis [Zerbe-Burkhardt 1998]
Purification in Streptomyces virginiae: partial, using ammonium sulfate precipitation, and DEAE-Sepharose column chromatography [Moore 1995]; recombinant IcmB is purified using Q-Sepharose, and two Mono Q column chromatography [Ratnatilleke 1999]; using ammonium sulfate precipitation, DEAE, Q-sepharose, superdex, gel electrophoresis, and B12 affinity column chromatography [Zerbe-Burkhardt 1998]
Names used in Streptomyces virginiae: ICM [Moore 1995, Ratnatilleke 1999, Zerbe-Burkhardt 1998]

Protein in Geobacillus kaustophilus: studied in [Cracan 2010]
Substrates and products in Geobacillus kaustophilus: isobutyryl-CoA <=> n-butyryl-CoA (reversible interconversion) [Cracan 2010]
Inhibitors (-) in Geobacillus kaustophilus: GDP (the presence of GDP decreases kcat about 1.6-1.7fold while increasing the Km about 2fold. Consequently, the catalytic efficiency kcat/Km value of IcmF decreases 3fold in the presence of GDP) [Cracan 2010]; GTP (the presence of GTP decreases kcat about 1.6-1.7fold while increasing the Km about 2fold. Consequently, the catalytic efficiency kcat/Km value of IcmF decreases 4.5fold in the presence of GTP) [Cracan 2010]
KM in Geobacillus kaustophilus: 0.0201 mM for isobutyryl-CoA (recombinant enzyme, at 37°C) [Cracan 2010]; 0.0453 mM for isobutyryl-CoA (recombinant enzyme, in the presence of GDP, in 50 mM sodium phosphate buffer, pH 7.5, 250 mM NaCl at 37°C) [Cracan 2010]; 0.0508 mM for isobutyryl-CoA (recombinant enzyme, in the presence of GTP, in 50 mM sodium phosphate buffer, pH 7.5, 250 mM NaCl at 37°C) [Cracan 2010]
kcat in Geobacillus kaustophilus: 1.88 s-1 for isobutyryl-CoA (recombinant enzyme, in the presence of GTP, in 50 mM sodium phosphate buffer, pH 7.5, 250 mM NaCl at 37°C) [Cracan 2010]; 1.96 s-1 for isobutyryl-CoA (recombinant enzyme, in the presence of GDP, in 50 mM sodium phosphate buffer, pH 7.5, 250 mM NaCl at 37°C) [Cracan 2010]; 3.1 s-1 for isobutyryl-CoA (recombinant enzyme, in 50 mM sodium phosphate buffer, pH 7.5, 250 mM NaCl at 37°C) [Cracan 2010]
kcat/KM in Geobacillus kaustophilus: 37 mM-1 s-1 for isobutyryl-CoA (recombinant enzyme, in the presence of GTP, in 50 mM sodium phosphate buffer, pH 7.5, 250 mM NaCl at 37°C) [Cracan 2010]; 43 mM-1 s-1 for isobutyryl-CoA (recombinant enzyme, in the presence of GDP, in 50 mM sodium phosphate buffer, pH 7.5, 250 mM NaCl at 37°C) [Cracan 2010]; 150 mM-1 s-1 for isobutyryl-CoA (recombinant enzyme, at 37°C) [Cracan 2010]
Specific activity in Geobacillus kaustophilus: 0.75 µmol/min/mg (recombinant enzyme, at 37°C) [Cracan 2010]
Thermal stability in Geobacillus kaustophilus: 60 °C (the enzyme is unstable at 60°C) [Cracan 2010]
Cloning in Geobacillus kaustophilus: expressed in Escherichia coli BL21(DE3) cells [Cracan 2010]
Purification in Geobacillus kaustophilus: Ni-NTA-Sepharose column chromatography, Source 15Q column chromatography, and Superdex 200 gel filtration [Cracan 2010]
Names used in Geobacillus kaustophilus: ICM [Cracan 2010]; IcmF (a fusion between isobutyryl-CoA mutase and its G-protein chaperone) [Cracan 2010]; isobutyryl-CoA mutase fused (a fusion between isobutyryl-CoA mutase and its G-protein chaperone) [Cracan 2010]

Protein in Nocardia farcinica: studied in [Cracan 2010]
Substrates and products in Nocardia farcinica: isobutyryl-CoA <=> n-butyryl-CoA (reversible interconversion) [Cracan 2010]
Specific activity in Nocardia farcinica: 1.1 µmol/min/mg (recombinant enzyme, at 37°C) [Cracan 2010]
Cloning in Nocardia farcinica: expressed in Escherichia coli BL21(DE3) cells [Cracan 2010]
Purification in Nocardia farcinica: Ni-NTA-Sepharose column chromatography, Source 15Q column chromatography, and Superdex 200 gel filtration [Cracan 2010]
Names used in Nocardia farcinica: ICM [Cracan 2010]; IcmF (a fusion between isobutyryl-CoA mutase and its G-protein chaperone) [Cracan 2010]; isobutyryl-CoA mutase fused (a fusion between isobutyryl-CoA mutase and its G-protein chaperone) [Cracan 2010]

Protein in Paraburkholderia xenovorans: studied in [Cracan 2010]
Substrates and products in Paraburkholderia xenovorans: isobutyryl-CoA <=> n-butyryl-CoA (reversible interconversion) [Cracan 2010]
Specific activity in Paraburkholderia xenovorans: 0.34 µmol/min/mg (recombinant enzyme, at 37°C) [Cracan 2010]
Cloning in Paraburkholderia xenovorans: expressed in Escherichia coli BL21(DE3) cells [Cracan 2010]
Purification in Paraburkholderia xenovorans: Ni-NTA-Sepharose column chromatography, Source 15Q column chromatography, and Superdex 200 gel filtration [Cracan 2010]
Names used in Paraburkholderia xenovorans: ICM [Cracan 2010]; IcmF (a fusion between isobutyryl-CoA mutase and its G-protein chaperone) [Cracan 2010]; isobutyryl-CoA mutase fused (a fusion between isobutyryl-CoA mutase and its G-protein chaperone) [Cracan 2010]

Protein in uncultured bacterium: isolated from methyl t-butyl ether-contaminated groundwater, able to grow on methyl t-butyl ether and ethyl t-butyl ether as sole carbon sources [Rohwerder 2006]
Substrates and products in uncultured bacterium: 2-hydroxyisobutyrate -> 3-hydroxybutyrate [Rohwerder 2006]
Cofactors in uncultured bacterium: ATP [Rohwerder 2006]; Cobalamin [Rohwerder 2006]; coenzyme A [Rohwerder 2006]
Metals and ions in uncultured bacterium: Co2+ (or cobalamin, strictly required. During growth on limiting concentrations of cobalt, strain accumulates 2-hydroxyisobutyrate) [Rohwerder 2006]
Cloning in uncultured bacterium: enzyme small subunit [Rohwerder 2006]

Protein in Streptomyces virginiae A3823.5: A3823.5 [Moore 1995]; icmB (Q9RJ84) (A3823.5) [Ratnatilleke 1999]
Natural substrates and products in Streptomyces virginiae A3823.5: 2-methylpropanoyl-CoA <=> butanoyl-CoA (biosynthesis of the antibiotic monesin-A) [Moore 1995, Ratnatilleke 1999]; 2-methylpropanoyl-CoA <=> butanoyl-CoA (valine and fatty acid catabolism) [Ratnatilleke 1999]
Substrates and products in Streptomyces virginiae A3823.5: 2-methylpropanoyl-CoA <=> butanoyl-CoA [Moore 1995, Ratnatilleke 1999]; isobutyrylcarba(dethia)-CoA <=> butyrylcarba(dethia)-CoA [Moore 1995]

Protein in Cupriavidus necator: studied in [Black 2018]
Natural substrates and products in Cupriavidus necator: 2-methylpropanoyl-CoA -> butanoyl-CoA [Black 2018]
Variants in Cupriavidus necator: the production of isobutanol, a branched-chain alcohol that can be used as a gasoline substitute, using a CoA-dependent pathway in recombinant Ralstonia eutropha strain H16. The designed pathway is constituted of three modules: chain elongation, rearrangement, and modification. First, the chain elongation and modification modules are integrated and optimized, esulting in the production of about 200 mg/l n-butanol from fructose or 30 mg/L from formate by engineered Ralstonia eutropha. Subsequently, the rearrangement module is incorporated, featuring native isobutyryl-CoA mutase in Ralstonia eutropha. The engineered strain produces about 30 mg/l isobutanol from fructose. The demonstrated carbon skeleton rearrangement chemistry may be used to expand the range of the chemicals accessible with CoA-dependent pathways [Black 2018]
Application in Cupriavidus necator: biofuel production (the production of isobutanol, a branched-chain alcohol that can be used as a gasoline substitute, using a CoA-dependent pathway in recombinant Ralstonia eutropha strain H16. The designed pathway involves isobutyryl-CoA mutase activity. The engineered strain produces about 30 mg/l isobutanol from fructose) [Black 2018]; synthesis (the production of isobutanol, a branched-chain alcohol that can be used as a gasoline substitute, using a CoA-dependent pathway in recombinant Ralstonia eutropha strain H16. The designed pathway involves isobutyryl-CoA mutase. The engineered strain produces about 30 mg/l isobutanol from fructose. The carbon skeleton rearrangement chemistry demonstrated may be used to expand the range of the chemicals accessible with CoA-dependent pathways) [Black 2018]

Protein in Cupriavidus metallidurans ATCC 43123: icmF (Q1LRY0) [Jost 2015, Li 2017]
Natural substrates and products in Cupriavidus metallidurans ATCC 43123: 2-methylpropanoyl-CoA <=> butanoyl-CoA (interconversion) [Jost 2015]; 2-methylpropanoyl-CoA <=> butanoyl-CoA [Li 2017]
Substrates and products in Cupriavidus metallidurans ATCC 43123: isovaleryl-CoA <=> pivalyl-CoA [Jost 2015]; enzyme substrate specificity, active site architecture and determinants of substrate specificity, comparison of the substrate-bound structures to that of substrate-free holo-IcmF-GDP, overview. Acyl-CoA substrates are threaded through the TIM barrel substrate-binding domain [Jost 2015]

References:
[Brendelberger 1988] Brendelberger, G.; Retey, J.; Ashworth, D.M.; Reynolds, K.; Willenbrock, F.; Robinson, J.A. Die enzymatische Umwandlung von Isobutyryl- zu n-Butyrylcarba(dethia)-Coenzym A: eine CoenzymB12-abhängige Geruestumlagerung (1988), Angew. Chem., 100, 1122-1125.
[Matthies 1992] Matthies, C.; Schink, B. Reciprocal isomerization of butyrate and isobutyrate by the strictly anaerobic bacterium strain WoG13 and methanogenic isobutyrate degradation by a defined triculture (1992), Appl. Environ. Microbiol., 58, 1435-1439.
[Moore 1995] Moore, B.S.; Eisenberg, R.; Weber, C.; Bridges, A.; Nanz, D.; Robinson, J.A. On the stereospecificity of the coenzyme B12-dependent isobutyryl-CoA mutase reaction (1995), J. Am. Chem. Soc., 117, 11285-11291.
[Ratnatilleke 1999] Ratnatilleke, A.; Vrijbloed, J.W.; Robinson, J.A. Cloning and sequencing of the coenzyme B(12)-binding domain of isobutyryl-CoA mutase from Streptomyces cinnamonensis, reconstitution of mutase activity, and characterization of the recombinant enzyme produced in Escherichia coli (1999), J. Biol. Chem., 274, 31679-31685.
[Zerbe-Burkhardt 1998] Zerbe-Burkhardt, K.; Ratnatilleke, A.; Philippon, N.; Birch, A.; Leiser, A.; Vrijbloed, J.W.; Hess, D.; Hunziker, P.; Robinson, J.A. Cloning, sequencing, expression, and insertional inactivation of the gene for the large subunit of the coenzyme B12-dependent isobutyryl-CoA mutase from Streptomyces cinnamonensis (1998), J. Biol. Chem., 273, 6508-6517.
[Rohwerder 2006] Rohwerder, T.; Breuer, U.; Benndorf, D.; Lechner, U.; Mueller, R.H. The alkyl tert-butyl ether intermediate 2-hydroxyisobutyrate is degraded via a novel cobalamin-dependent mutase pathway (2006), Appl. Environ. Microbiol., 72, 4128-4135.
[Cracan 2010] Cracan, V.; Padovani, D.; Banerjee, R. IcmF is a fusion between the radical B12 enzyme isobutyryl-CoA mutase and its G-protein chaperone (2010), J. Biol. Chem., 285, 655-666.
[Black 2018] Black, W.B.; Zhang, L.; Kamoku, C.; Liao, J.C.; Li, H. Rearrangement of coenzyme A-acylated carbon chain enables synthesis of isobutanol via a novel pathway in Ralstonia eutropha (2018), ACS Synth. Biol., 7, 794-800 .
[Kitanishi 2015] Kitanishi, K.; Cracan, V.; Banerjee, R. Engineered and native coenzyme B12-dependent isovaleryl-CoA/pivalyl-CoA mutase (2015), J. Biol. Chem., 290, 20466-20476 .
[Jost 2015] Jost, M.; Born, D.A.; Cracan, V.; Banerjee, R.; Drennan, C.L. Structural basis for substrate specificity in adenosylcobalamin-dependent isobutyryl-CoA mutase and related acyl-CoA mutases (2015), J. Biol. Chem., 290, 26882-26898 .
[Li 2017] Li, Z.; Kitanishi, K.; Twahir, U.T.; Cracan, V.; Chapman, D.; Warncke, K.; Banerjee, R. Cofactor editing by the G-protein metallochaperone domain regulates the radical B (2017), J. Biol. Chem., 292, 3977-3987 .